MNXR117488: beta-peptidyl aminopeptidase

Reaction: (3S)-3-{[(3S)-3-Aminobutanoyl]amino}-5-methylhexanoic acid (MNXM22511) + (3R)-beta-leucine (MNXM2297) = beta-homovaline-beta-homoalanine-beta-homoleucine (MNXM22512) + H2O (WATER)
Mass and charge balanced.
EC numbers: 3.4.11.25 (beta-peptidyl aminopeptidase)

The same reaction in each source database:
- MetaCyc RXN-12323: beta-homovaline-beta-homoalanine-beta-homoleucine + H2O => (3R)-beta-leucine + L-beta-homoalanyl-L-beta-homoleucine
- ModelSEED rxn22777 (beta-peptidyl aminopeptidase; BapA (ambiguous); RXN-12323.c): H2O + beta-homovaline-beta-homoalanine-beta-homoleucine = L-beta-Leucine + beta-homoalanine-beta-homoleucine
